ELAC2 (elaC homolog 2 (E. coli))
Signalling relations curated in SPIKE. Organism: Homo sapiens.

- Upstream: ATM regulates (effect not stated) ELAC2 by phosphorylation. Homolog of Mice gene Elac2 ID 68626 [Matsuoka 2007, PMID 17525332]
- Interacts with: GOLM1 (IP) [PMID 16169070]; NDUFA7 (IP) [PMID 16169070]; CTBP2 (IP) [PMID 16713569]; CUX1 (IP) [PMID 16169070]; ASCC2 (IP) [PMID 16169070]; RING1 (IP) [PMID 16189514]; EXOC5 (IP) [PMID 16713569]; RBM10 (IP) [PMID 16713569]; PUF60 (IP) [PMID 17353931]